2-hydroxyestrone + S-adenosyl-L-methionine = 2-hydroxy-3-methoxy-estrone + S-adenosyl-L-homocysteine + H(+)
Rhea reaction RHEA:53108

Left side:
- 2-hydroxyestrone: CHEBI:1156; formula C18H22O3, charge 0; SMILES C[C@]12CC[C@@H]3c4cc(O)c(O)cc4CC[C@H]3[C@@H]1CCC2=O
- S-adenosyl-L-methionine [S-adenosyl-L-methionine zwitterion]: CHEBI:59789; formula C15H23N6O5S, charge 1; SMILES C[S+](CC[C@H]([NH3+])C(=O)[O-])C[C@H]1O[C@@H](n2cnc3c(N)ncnc32)[C@H](O)[C@@H]1O
Right side:
- 2-hydroxy-3-methoxy-estrone [2-hydroxy-3-O-methyl estrone]: CHEBI:136980; formula C19H24O3, charge 0; SMILES COc1cc2c(cc1O)[C@H]1CC[C@]3(C)C(=O)CC[C@H]3[C@@H]1CC2
- S-adenosyl-L-homocysteine [S-adenosyl-L-homocysteine zwitterion]: CHEBI:57856; formula C14H20N6O5S, charge 0; SMILES Nc1ncnc2c1ncn2[C@@H]1O[C@H](CSCC[C@H]([NH3+])C(=O)[O-])[C@@H](O)[C@H]1O
- H(+) [hydron]: CHEBI:15378; formula H, charge 1; SMILES [H+]
Reaction SMILES (left to right): [H][C@@]12CCC3=C(C=C(O)C(O)=C3)[C@@]1([H])CC[C@]1(C)C(=O)CC[C@@]21[H].C[S+](CC[C@H]([NH3+])C(=O)[O-])C[C@H]1O[C@@H](N2C=NC3=C2N=CN=C3N)[C@H](O)[C@@H]1O>>[H][C@@]12CCC3=C(C=C(O)C(OC)=C3)[C@@]1([H])CC[C@]1(C)C(=O)CC[C@@]21[H].NC1=NC=NC2=C1N=CN2[C@@H]1O[C@H](CSCC[C@H]([NH3+])C(=O)[O-])[C@@H](O)[C@H]1O.[H+]
Status: approved, chemically balanced.

Enzymes curated in Swiss-Prot (6 proteins, 6 organisms):
- Homo sapiens (Human): COMT, Catechol O-methyltransferase (P21964; physiological direction left-to-right; experimental; PMID:11559542)
- Bos taurus (Bovine): COMT, Catechol O-methyltransferase (A7MBI7; physiological direction left-to-right; by similarity)
- Equus caballus (Horse): COMT, Catechol O-methyltransferase (Q5H879; physiological direction left-to-right; by similarity)
- Mus musculus (Mouse): Comt, Catechol O-methyltransferase (O88587; physiological direction left-to-right; by similarity)
- Rattus norvegicus (Rat): Comt, Catechol O-methyltransferase (P22734; physiological direction left-to-right; by similarity)
- Sus scrofa (Pig): COMT, Catechol O-methyltransferase (Q99028; physiological direction left-to-right; by similarity)

Literature: PMID:11559542
